Text mining of the figure suggests these Homo sapiens genes: CIT, CAT, PDC

Caption: Metabolic map of native and heterologous acetyl-CoA biosynthetic pathways in S. cerevisiae. Naturally, cytosolic acetyl-CoA is derived from the pyruvate dehydrogenase (Pdh) bypass consisting of pyruvate decarboxylase (Pdc), acetaldehyde dehydrogenase (Ald, purple), and acetyl-CoA synthetase (Acs, pink); ethanol is also derived from an intermediate in this bypass (grayed box). Other native metabolic pathways include threonine aldolase (Gly, dark orange) and the mitochondrial shuttle system consisting of a CoA-transferase (Ach1, light orange). Heterologous tested pathways for the synthesis of cytosolic acetyl-CoA include the following: phosphoketolase (Pk, tan), phosphotransacetylase (Pta, yellow), pyruvate oxidase (Po, dark green), pyruvate-formate lyase (Pfl, dark blue), acetylating aldehyde dehydrogenase (A-Ald, light green), pyruvate dehydrogenase (Pdhcyto, brown), citrate lyase (Acl, light pink), citrate synthase (Cit, light blue), and carnitine acetyl-CoA transferase (Cat, gray). Non-native metabolites (acetyl-P and carnitine) and pathway (xylose catabolism) are indicated in red.
Paper: Rewiring yeast metabolism to synthesize products beyond ethanol. Francesca V. Gambacorta, et al. Curr Opin Chem Biol. ;59:182-192. PMC7736362, F1
Pathway figure: Rewiring yeast metabolism to synthesize products beyond ethanol
